Pentose phosphate pathway in Nitrobacter hamburgensis (strain DSM 10229 / NCIMB 13809 / X14)

Class: Carbohydrate degradation

Sub-pathway: D-ribose 5-phosphate from D-ribulose 5-phosphate (non-oxidative stage)
Step 1 of 1: Ribose-5-phosphate isomerase A, gene rpiA (Nham_1480), UniProt Q1QN95, EC 5.3.1.6
  aldehydo-D-ribose 5-phosphate = D-ribulose 5-phosphate [RHEA:14657]
  Evidence for the pathway: by sequence model
